Glycan: (Glc)1 (LFuc)1 (LRha)3
KEGG glycan G07176

Properties
  Mass: 764.7
  Composition: (Glc)1 (LFuc)1 (LRha)3

Cross-references
  CCSD
  GlyTouCan: G74002XG
  JCGGDB: JCGG-STR013012
